Pathway figure: Molecular characteristics of steroid hormone receptors in endometriotic tissue
Paper: Endometriosis and nuclear receptors. Bahar D Yilmaz, et al. Hum Reprod Update. 2019 Jul;25(4):473-485. PMC6601390, F3
Possible Homo sapiens genes, matched automatically to the figure's text: TNF, RERG, ESR2, NR5A1, PGR, ESR1, STAR

Caption: Molecular characteristics of steroid hormone receptors in endometriotic tissue. In endometriotic tissue, high levels of local estradiol are maintained by the upregulation of various nuclear receptors such as NR5A1 and ESR2, which are connected via feedback loops involving inflammatory factors. The abnormally low ESR1:ESR2 ratio in endometriotic stromal cells is associated with low levels of PGR, which leads to progesterone resistance and further contributes to a hyperestrogenic environment via an abnormal retinoic acid signaling pathway. COX-2, cyclooxygenase-2; ESR1, estrogen receptor alpha, ESR2, estrogen receptor beta; HSD17B2, 17β-hydroxysteroid dehydrogenase type 2; PGE2, prostaglandin E2; PPARβ/δ, peroxisome proliferator-activated receptors beta/gamma; PGR, progesterone receptor; RAR, retinoic acid receptor; RERG, RAS-like estrogen-regulated growth inhibitor; NR5A1, steroidogenic factor 1; StAR, steroidogenic acute regulatory protein; TNF, tumor necrosis factor.
